A glycan

## Properties
* Composition: (GlcN)1 (Ino(acyl)-P)1 (Man)3 (EtN)2 (P)2 (protein)1

This glycan is (GlcN)1 (Ino(acyl)-P)1 (Man)3 (EtN)2 (P)2 (protein)1.
KEGG glycan G13045

## Cross-references
* GlyTouCan: G48973LI
* JCGGDB: JCGG-STR016160
